Participants:
- (11R)-hydroperoxy-(9Z,12Z,15Z)-octadecatrienoate [(9Z,11R,12Z,15Z)-11-hydroperoxyoctadecatrienoate]: CHEBI:133989; formula C18H29O4, charge -1; SMILES CC/C=C\C/C=C\[C@@H](/C=C\CCCCCCCC(=O)[O-])OO
- (13R)-hydroperoxy-(9Z,11E,15Z)-octadecatrienoate [(9Z,11E,13R,15Z)-13-hydroperoxyoctadecatrienoate]: CHEBI:133987; formula C18H29O4, charge -1; SMILES CC/C=C\C[C@H](/C=C/C=C\CCCCCCCC(=O)[O-])OO
Reaction SMILES (left to right): CC/C=C\C/C=C\[C@@H](/C=C\CCCCCCCC(=O)[O-])OO>>CC/C=C\C[C@H](/C=C/C=C\CCCCCCCC(=O)[O-])OO
Status: approved, chemically balanced.

Literature: PMID:23233731

These participants make up RHEA:51288: (11R)-hydroperoxy-(9Z,12Z,15Z)-octadecatrienoate = (13R)-hydroperoxy-(9Z,11E,15Z)-octadecatrienoate
